Organism: Homo sapiens
Source: HPA subcellular, main location

Members (2):
1. DNAH9, SAXO1

Category: End piece;Flagellar centriole